Curated chemical-gene interactions, Comparative Toxicogenomics Database
Organism: Danio rerio

The compound results in decreased expression of mRNA:
- gata4, nkx2-5, tbx5a (PMID 30639578)

The compound results in increased expression of mRNA:
- casp3a (PMID 30639578)

Effects on cell and tissue processes:
- the compound results in increased positive regulation of apoptotic process, in Embryo, Nonmammalian, Brain (PMID 30639578)

Compound: mesaconitine (MeSH C019470)
